KDEL endoplasmic reticulum protein retention receptors
Organism: Homo sapiens
Source: HGNC, mainclass

Members (3):
- KDELR1, KDELR2, KDELR3